Curated chemical-gene interactions, Comparative Toxicogenomics Database
Organism: Oryctolagus cuniculus

Effects on cell and tissue processes:
- the compound analog results in decreased positive regulation of cap-dependent translational initiation, in Reticulocytes, Cell-Free System (PMID 27592390)

Compound: Guanosine (MeSH D006151)
